19-oxo-11-deoxycorticosterone acetate
Rattus norvegicus, Comparative Toxicogenomics Database, MeSH C040168

Interactions in context:
- [19-oxo-11-deoxycorticosterone acetate co-treated with Potassium Chloride co-treated with Sodium Chloride] results in increased expression of EDN1 mRNA (PMID 18823320)
- [19-oxo-11-deoxycorticosterone acetate co-treated with Potassium Chloride co-treated with Sodium Chloride] results in decreased expression of EDNRB mRNA (PMID 18823320)
- Atrasentan inhibits the reaction [[19-oxo-11-deoxycorticosterone acetate co-treated with Potassium Chloride co-treated with Sodium Chloride] results in decreased expression of EDNRB mRNA] (PMID 18823320)
- [19-oxo-11-deoxycorticosterone acetate co-treated with Potassium Chloride co-treated with Sodium Chloride] results in increased phosphorylation of MAPK1 protein (PMID 18823320)
- Atrasentan inhibits the reaction [[19-oxo-11-deoxycorticosterone acetate co-treated with Potassium Chloride co-treated with Sodium Chloride] results in increased phosphorylation of MAPK1 protein] (PMID 18823320)
- [19-oxo-11-deoxycorticosterone acetate co-treated with Potassium Chloride co-treated with Sodium Chloride] results in increased phosphorylation of MAPK3 protein (PMID 18823320)
- Atrasentan inhibits the reaction [[19-oxo-11-deoxycorticosterone acetate co-treated with Potassium Chloride co-treated with Sodium Chloride] results in increased phosphorylation of MAPK3 protein] (PMID 18823320)
- [19-oxo-11-deoxycorticosterone acetate co-treated with Potassium Chloride co-treated with Sodium Chloride] results in decreased expression of NOS3 protein (PMID 18823320)
- Atrasentan inhibits the reaction [[19-oxo-11-deoxycorticosterone acetate co-treated with Potassium Chloride co-treated with Sodium Chloride] results in decreased expression of NOS3 protein] (PMID 18823320)
- [19-oxo-11-deoxycorticosterone acetate co-treated with Potassium Chloride co-treated with Sodium Chloride] results in increased phosphorylation of PPP1R12A protein (PMID 18823320)
- Atrasentan inhibits the reaction [[19-oxo-11-deoxycorticosterone acetate co-treated with Potassium Chloride co-treated with Sodium Chloride] results in increased phosphorylation of PPP1R12A protein] (PMID 18823320)
